MNXR120572: reaction in the MetaNetX namespace

Reaction: lyngbyatoxin A (MNXM1100473) + H(+) (MNXM1) + O2 (MNXM735438) + NADPH (MNXM738702) = lyngbyatoxin B (MNXM1100923) + NADP(+) (MNXM5) + H2O (WATER)
Mass and charge balanced.
EC numbers: 1.14.13

The same reaction in each source database:
- MetaCyc RXN-17005: lyngbyatoxin A + NADPH + dioxygen + H+ => lyngbyatoxin B + H2O + NADP+
- ModelSEED rxn41060: NADPH + O2 + H+ + lyngbyatoxin A = H2O + NADP + lyngbyatoxin B
